Pathway figure: Signaling Pathways That Control mRNA Turnover
Paper: Signaling Pathways That Control mRNA Turnover. Roopa Thapar, et al. Cell Signal. ;25(8):1699-1710. PMC3703460, F4
Automatic matches of the figure's words to Homo sapiens gene names (unchecked): PDK1, DROSHA, DGCR8

Caption: PI3K/AKT activation in myoblasts C2C12 regulates myomiR maturation via the ARE-BP KSRP. Phosphorylation of KSRP by AKT inhibits its ability to promote the decay of myogenin mRNA by dissociating KSRP from myogenin mRNA in the cytoplasm. The released KSRP binds 14-3-3, translocates to the nucleus where it promotes the maturation of myogenic miRNAs.
